Monoglucosyl-1,2 diisotetradecanoylglycerol (cpd15742) in ModelSEED biochemistry

formula C37H70O10, charge 0, mass 674.0

Formed in:
- UDP-glucose + 1,2-Diisotetradecanoyl-sn-glycerol <=> UDP + H+ + Monoglucosyl-1,2 diisotetradecanoylglycerol (rxn10285)
Consumed in:
- 0.01816 phosphatidylethanolamine ditetradecanoyl + 0.07327 phosphatidylethanolamine dihexadecanoyl + 0.02483 phosphatidylethanolamine dioctadecanoyl + 0.005699 Phosphatidylglycerol ditetradecanoyl + 0.02308 Phosphatidylglycerol dihexadecanoyl + 0.007846 Phosphatidylglycerol dioctadecanoyl + 0.05369 Diisoheptadecanoylphosphatidylethanolamine + 0.1262 Dianteisoheptadecanoylphosphatidylethanolamine + 0.008684 Diisotetradecanoylphosphatidylethanolamine + 0.1459 Diisopentadecanoylphosphatidylethanolamine + 0.2473 Dianteisopentadecanoylphosphatidylethanolamine + 0.0341 Diisohexadecanoylphosphatidylethanolamine + 0.008709 Triglucosyl-1,2 dipalmitoylglycerol + 0.002095 Triglucosyl-1,2 dimyristoylglycerol + 0.003029 Triglucosyl-1,2 distearoylglycerol + 0.006468 Triglucosyl-1,2 diisoheptadecanoylglycerol + 0.0152 Triglucosyl-1,2 dianteisoheptadecanoylglycerol + 0.001002 Triglucosyl-1,2 diisotetradecanoylglycerol + 0.0171 Triglucosyl-1,2 diisopentadecanoylglycerol + 0.02897 Triglucosyl-1,2 dianteisopentadecanoylglycerol + 0.004053 Triglucosyl-1,2 diisohexadecanoylglycerol + 0.01694 Diisoheptadecanoylphosphatidylglycerol + 0.03982 Dianteisoheptadecanoylphosphatidylglycerol + 0.002726 Diisotetradecanoylphosphatidylglycerol + 0.04589 Diisopentadecanoylphosphatidylglycerol + 0.07776 Dianteisopentadecanoylphosphatidylglycerol + 0.01074 Diisohexadecanoylphosphatidylglycerol + 0.01447 Diglucosyl-1,2 dipalmitoylglycerol + 0.003517 Diglucosyl-1,2 dimyristoylglycerol + 0.004989 Diglucosyl-1,2 distearoylglycerol + 0.0107 Diglucosyl-1,2 diisoheptadecanoylglycerol + 0.02515 Diglucosyl-1,2 dianteisoheptadecanoylglycerol + 0.001682 Diglucosyl-1,2 diisotetradecanoylglycerol + 0.02855 Diglucosyl-1,2 diisopentadecanoylglycerol + 0.04838 Diglucosyl-1,2 dianteisopentadecanoylglycerol + 0.006735 Diglucosyl-1,2 diisohexadecanoylglycerol + 0.01119 Monoglucosyl-1,2 dipalmitoylglycerol + 0.00276 Monoglucosyl-1,2 dimyristoylglycerol + 0.003807 Monoglucosyl-1,2 distearoylglycerol + 0.008216 Monoglucosyl-1,2 diisoheptadecanoylglycerol + 0.01931 Monoglucosyl-1,2 dianteisoheptadecanoylglycerol + 0.00132 Monoglucosyl-1,2 diisotetradecanoylglycerol + 0.02224 Monoglucosyl-1,2 diisopentadecanoylglycerol + 0.03768 Monoglucosyl-1,2 dianteisopentadecanoylglycerol + 0.005208 Monoglucosyl-1,2 diisohexadecanoylglycerol + 0.002845 Palmitoyllysylphophatidylglycerol + 0.0006934 Myristoyllysylphophatidylglycerol + 0.0009777 Stearoyllysylphophatidylglycerol + 0.0021 Isoheptadecanoyllysylphophatidylglycerol + 0.004935 Anteisoheptadecanoyllysylphophatidylglycerol + 0.0003316 Isotetradecanoyllysylphophatidylglycerol + 0.005621 Isopentadecanoyllysylphophatidylglycerol + 0.009523 Anteisopentadecanoyllysylphophatidylglycerol + 0.001324 Isohexadecanoyllysylphophatidylglycerol + 0.0005977 Palmitoylcardiolipin (B. subtilis) + 0.0001484 Myristoylcardiolipin (B. subtilis) + 0.0002022 Stearoylcardiolipin (B. subtilis) + 0.0004375 Isoheptadecanoylcardiolipin (B. subtilis) + 0.001028 Anteisoheptadecanoylcardiolipin (B. subtilis) + 0.001192 Isopentadecanoylcardiolipin (B. subtilis) + 0.002019 Anteisopentadecanoylcardiolipin (B. subtilis) + 0.0002781 Isohexadecanoylcardiolipin (B. subtilis) <=> Lipid composition of B. subtilis (rxn10201)
- UDP-glucose + Monoglucosyl-1,2 diisotetradecanoylglycerol <=> UDP + H+ + Diglucosyl-1,2 diisotetradecanoylglycerol (rxn10276)
- 0.0115188 Phosphatidylglycerol ditetradecanoyl + 0.0466491 Phosphatidylglycerol dihexadecanoyl + 0.0158583 Phosphatidylglycerol dioctadecanoyl + 0.0176025 Triglucosyl-1,2 dipalmitoylglycerol + 0.00423439 Triglucosyl-1,2 dimyristoylglycerol + 0.00612218 Triglucosyl-1,2 distearoylglycerol + 0.0130731 Triglucosyl-1,2 diisoheptadecanoylglycerol + 0.0307221 Triglucosyl-1,2 dianteisoheptadecanoylglycerol + 0.00202523 Triglucosyl-1,2 diisotetradecanoylglycerol + 0.0345623 Triglucosyl-1,2 diisopentadecanoylglycerol + 0.0585539 Triglucosyl-1,2 dianteisopentadecanoylglycerol + 0.00819188 Triglucosyl-1,2 diisohexadecanoylglycerol + 0.0342389 Diisoheptadecanoylphosphatidylglycerol + 0.0804838 Dianteisoheptadecanoylphosphatidylglycerol + 0.00550976 Diisotetradecanoylphosphatidylglycerol + 0.0927524 Diisopentadecanoylphosphatidylglycerol + 0.157168 Dianteisopentadecanoylphosphatidylglycerol + 0.0217076 Diisohexadecanoylphosphatidylglycerol + 0.0292466 Diglucosyl-1,2 dipalmitoylglycerol + 0.00710852 Diglucosyl-1,2 dimyristoylglycerol + 0.0100837 Diglucosyl-1,2 distearoylglycerol + 0.0216267 Diglucosyl-1,2 diisoheptadecanoylglycerol + 0.0508329 Diglucosyl-1,2 dianteisoheptadecanoylglycerol + 0.00339964 Diglucosyl-1,2 diisotetradecanoylglycerol + 0.057705 Diglucosyl-1,2 diisopentadecanoylglycerol + 0.0977851 Diglucosyl-1,2 dianteisopentadecanoylglycerol + 0.0136127 Diglucosyl-1,2 diisohexadecanoylglycerol + 0.0226171 Monoglucosyl-1,2 dipalmitoylglycerol + 0.00557848 Monoglucosyl-1,2 dimyristoylglycerol + 0.00769467 Monoglucosyl-1,2 distearoylglycerol + 0.0166061 Monoglucosyl-1,2 diisoheptadecanoylglycerol + 0.0390292 Monoglucosyl-1,2 dianteisoheptadecanoylglycerol + 0.00266797 Monoglucosyl-1,2 diisotetradecanoylglycerol + 0.0449513 Monoglucosyl-1,2 diisopentadecanoylglycerol + 0.0761584 Monoglucosyl-1,2 dianteisopentadecanoylglycerol + 0.0105264 Monoglucosyl-1,2 diisohexadecanoylglycerol + 0.00575028 Palmitoyllysylphophatidylglycerol + 0.00140149 Myristoyllysylphophatidylglycerol + 0.00197612 Stearoyllysylphophatidylglycerol + 0.0042445 Isoheptadecanoyllysylphophatidylglycerol + 0.00997457 Anteisoheptadecanoyllysylphophatidylglycerol + 0.000670226 Isotetradecanoyllysylphophatidylglycerol + 0.0113611 Isopentadecanoyllysylphophatidylglycerol + 0.0192478 Anteisopentadecanoyllysylphophatidylglycerol + 0.00267606 Isohexadecanoyllysylphophatidylglycerol + 0.00120806 Palmitoylcardiolipin (B. subtilis) + 0.000299945 Myristoylcardiolipin (B. subtilis) + 0.000408685 Stearoylcardiolipin (B. subtilis) + 0.00088427 Isoheptadecanoylcardiolipin (B. subtilis) + 0.00207778 Anteisoheptadecanoylcardiolipin (B. subtilis) + 0.00240926 Isopentadecanoylcardiolipin (B. subtilis) + 0.00408078 Anteisopentadecanoylcardiolipin (B. subtilis) + 0.000562093 Isohexadecanoylcardiolipin (B. subtilis) <=> Lipid composition of B. subtilis (rxn13568)